Source: MetaCyc pathway diagram

Processes:
1. kaempferol + UDP-α-D-glucose => kaempferol-3-glucoside + H+ + UDP
   catalysed by: flavonol 3-O-glucosyltransferase (inhibited by 2,4-dinitrobenzenesulfonyl chloride, 5,5'-dithio-bis-2-nitrobenzoate, tetranitromethane, Zn2+, N-bromosuccinimide, Cu2+, diethylpyrocarbonate, diacetyl, UDP, 1-fluoro-2,4-dinitrobenzene, Fe2+); flavonol 3-O-glucosyltransferase (inhibited by UDP); flavonol 3-O-glucosyltransferase; AT4g01070
2. UDP-α-D-glucose + kaempferol-3-glucoside => kaempferol-3-gentiobioside + UDP
   catalysed by: flavonoid glucoside 1,6-glucosyltransferase (needs or is activated by (-)-methyl jasmonate); curcumin glucoside 1,6-glucosyltransferase (needs or is activated by (-)-methyl jasmonate)

The pathway described above is: kaempferol gentiobioside biosynthesis

Identifier: PWY-7143
